Reaction: 1-Phosphatidyl-1D-myo-inositol 4-phosphate + H2O <=> 1-Phosphatidyl-D-myo-inositol + Orthophosphate
KEGG reaction R11680

Equation
1-Phosphatidyl-1D-myo-inositol 4-phosphate + H2O <=> 1-Phosphatidyl-D-myo-inositol + Orthophosphate

Compounds
* H2O (C00001, H2O)
* Orthophosphate (C00009, H3PO4)
* 1-Phosphatidyl-D-myo-inositol (C01194, C11H17O13PR2)
* 1-Phosphatidyl-1D-myo-inositol 4-phosphate (C01277, C11H18O16P2R2)

Substrate-product pairs
* 1-Phosphatidyl-D-myo-inositol / 1-Phosphatidyl-1D-myo-inositol 4-phosphate (RC00078)

Pathways
* Inositol phosphate metabolism (map00562)
* Metabolic pathways (map01100)

Enzymes
* (EC 3.1.3.-)

Orthologs
* phosphatidylinositol 4-phosphatase (SAC1, SACM1L, K21797): human SACM1L; budding yeast SAC1; Arabidopsis RHD4, SAC8, ATSAC1B
* phosphatidylinositol 4-phosphatase (SAC2, INPP5F, K21798): human INPP5F

Comment
* phosphatidyl-myo-inositol-4-phosphate 4-phosphohydrolase
